MNXR187121: polypeptide N-acetylgalactosaminyltransferase

Reaction: Glycoprotein-L-serine-or-L-threonine + UDP-N-acetyl-alpha-D-galactosamine = UDP + H(+) + D-Gal-NAc--Glycoproteins
Mass and charge balanced.
Compounds:
- Glycoprotein-L-serine-or-L-threonine (MNXM1091412; seedM:cpd36555), C3H5NO2*3, charge 1, SMILES [*][NH2+][C@H](C([*])=O)C([*])O
- UDP-N-acetyl-alpha-D-galactosamine (MNXM1100890; chebi:67138), C17H25N3O17P2, charge -2, SMILES CC(=O)N[C@H]1[C@@H](OP(=O)([O-])OP(=O)([O-])OC[C@H]2O[C@@H](N3C=CC(=O)NC3=O)[C@H](O)[C@@H]2O)O[C@H](CO)[C@H](O)[C@@H]1O
- UDP (MNXM1102128; chebi:58223), C9H11N2O12P2, charge -3, SMILES O=C1C=CN([C@@H]2O[C@H](COP(=O)([O-])OP(=O)([O-])[O-])[C@@H](O)[C@H]2O)C(=O)N1
- H(+) (MNXM1; mnx:PROTON), H, charge 1, SMILES [H+]
- D-Gal-NAc--Glycoproteins (MNXM739755; seedM:cpd26817), C11H18N2O7*3, charge 1, SMILES [*][NH2+][C@H](C([*])=O)C([*])O[C@H]1O[C@H](CO)[C@H](O)[C@H](O)[C@H]1NC(C)=O
EC numbers: 2.4.1.41 (polypeptide N-acetylgalactosaminyltransferase)

The same reaction in each source database:
- ModelSEED rxn46860: UDP-GalNAc + Glycoprotein-L-serine-or-L-threonine = UDP + D-Gal-NAc--Glycoproteins
